A human disease entry

Genes
* COMP (cartilage oligomeric matrix protein)

Pathways
* PI3K-Akt signaling pathway (hsa04151)
* Focal adhesion (hsa04510)
* ECM-receptor interaction (hsa04512)

This disease is Pseudoachondroplasia.
KEGG disease H00477
Category: Congenital malformation

Pseudoachondroplasia (PSACH) is a condition with short-limb, short stature, joint pain, and early-onset osteoarthrosis caused by epiphyseal ossification delay. PSACH is caused by mutations in COMP.

Parent group
* Spondyloepiphyseal dysplasia

Classification
* Human diseases in ICD-11 classification > 20 Developmental anomalies > Multiple developmental anomalies or syndromes > LD24  Syndromes with skeletal anomalies as a major feature

Cross-references
* ICD-11: LD24.60
* ICD-10: Q77.8
* MeSH: C535819
* OMIM: 177170

References
* Unger S and Hecht JT. Pseudoachondroplasia and multiple epiphyseal dysplasia: New etiologic developments. Am J Med Genet 106:244-50 (2001) PMID:11891674 [description, gene]
* Posey KL et al. Role of TSP-5/COMP in pseudoachondroplasia. Int J Biochem Cell Biol 36:1005-12 (2004) PMID:15094116 [description, gene]
